iSbBS512_1146: Methionine Metabolism
Organism: Shigella boydii CDC 3083-94
14 reactions and 13 genes.

1. S-adenosylhomocysteine nucleosidase (AHCYSNS), EC 3.2.2.9
   S-Adenosyl-L-homocysteine + H2O → Adenine + S-Ribosyl-L-homocysteine  (cytosol)
   Genes: mtnN

2. S-ribosylhomocysteine cleavage enzyme (RHCCE), EC 4.4.1.21
   S-Ribosyl-L-homocysteine → 4,5-dihydroxy-2,3-pentanedione + L-Homocysteine  (cytosol)
   Genes: luxS

3. 4,5-dihydroxy-2,3-pentanedione cyclization (spontaneous) (DHPTDCs2)
   4,5-dihydroxy-2,3-pentanedione → (2R,4S)-2-methyl-2,4-dihydroxydihydrofuran-3-one  (cytosol)
   Genes: none (spontaneous)

4. (2R,4S)-2-methyl-2,3,3,4-tetrahydroxytetrahydrofuran synthesis (spontaneous) (MTHTHFSs)
   H2O + (2R,4S)-2-methyl-2,4-dihydroxydihydrofuran-3-one → (2R,4S)-2-methyl-2,3,3,4-tetrahydroxytetrahydrofuran  (cytosol)
   Genes: none (spontaneous)

5. 4,5-dihydroxy-2,3-pentanedione cyclization (spontaneous) (DHPTDCs)
   4,5-dihydroxy-2,3-pentanedione → H2O + 4-hydroxy-5-methyl-3(2H)-furanone  (cytosol)
   Genes: none (spontaneous)

6. Methionine synthase (METS), EC 2.1.1.13
   5-Methyltetrahydrofolate + L-Homocysteine → H+ + L-Methionine + 5,6,7,8-Tetrahydrofolate  (cytosol)
   Genes: SbBS512_E4513 or metE

7. Methionine adenosyltransferase (METAT), EC 2.5.1.6
   ATP + H2O + L-Methionine → S-Adenosyl-L-methionine + Phosphate + Diphosphate  (cytosol)
   Genes: metK

8. Methionine oxidation (spontaneous) (METOX1s)
   Hydrogen peroxide + L-Methionine → H2O + L-Methionine Sulfoxide  (cytosol)
   Genes: none (spontaneous)

9. L-methionine-S-oxide reductase (METSOXR1), EC 1.8.4.14, 1.8.4.13
   L-Methionine Sulfoxide + Reduced thioredoxin → H2O + L-Methionine + Oxidized thioredoxin  (cytosol)
   Genes: (msrA and SbBS512_E2954) or (msrA and trx)

10. Methionine oxidation 2 (spontaneous) (METOX2s)
   Hydrogen peroxide + L-Methionine → H2O + L-methionine-R-sulfoxide  (cytosol)
   Genes: none (spontaneous)

11. L-methionine-R-sulfoxide reductase (METSOXR2), EC 1.8.4.14
   L-methionine-R-sulfoxide + Reduced thioredoxin → H2O + L-Methionine + Oxidized thioredoxin  (cytosol)
   Genes: (msrB and SbBS512_E2954) or (msrB and trx)

12. Homoserine O-succinyltransferase (HSST), EC 2.3.1.46
   L-Homoserine + Succinyl-CoA → CoA + O-Succinyl-L-homoserine  (cytosol)
   Genes: metA

13. O-succinylhomoserine lyase (L-cysteine) (SHSL1), EC 2.5.1.48
   L-Cysteine + O-Succinyl-L-homoserine → L-Cystathionine + H+ + Succinate  (cytosol)
   Genes: metB

14. Cystathionine b-lyase (CYSTL), EC 4.4.1.8
   L-Cystathionine + H2O → L-Homocysteine + Ammonium + Pyruvate  (cytosol)
   Genes: malY or metC